Peptidyl-prolyl cis-trans isomerase FKBP5 (gene FKBP5, UniProt Q13451, HMDBP10673, locus 6p21.31); also called 51 kDa FK506-binding protein, 51 kDa FKBP, 54 kDa progesterone receptor-associated immunophilin, Androgen-regulated protein 6, FF1 antigen, FK506-binding protein 5, FKBP-5, FKBP-51, FKBP54, HSP90-binding immunophilin, PPIase FKBP5, Rotamase, p54

Organism: Homo sapiens
Type: enzyme
EC: 5.2.1.8
Location: Nucleus; Cytoplasm
General function: Involved in protein folding
Specific function: Interacts with functionally mature heterooligomeric progesterone receptor complexes along with HSP90 and TEBP
Domains: TPR_1 (PF00515), FKBP_C (PF00254)

Associated metabolites
Progesterone

Gene Ontology
Function: binding
Process: protein metabolic process; metabolic process; cellular protein metabolic process; protein folding; macromolecule metabolic process

References
PMID 15489334, PMID 15302935, PMID 19413330, PMID 17525332, PMID 9125197, PMID 9001212, PMID 7693698, PMID 12538866